CD37: pathway-derived functional interactions
Reactome functional interaction network. Organism: Homo sapiens.

CD37 is acted on by [expression control] BATF, BCL3, IRF4.